aluminum lactate
Mus musculus, Comparative Toxicogenomics Database, MeSH C104223

Aluminum lactate results in increased expression of protein:
- Gfap, Il1a, Tnf (PMID 14743440)

Aluminum lactate results in decreased expression of mRNA:
- Mettl14, Mettl3, Ythdf2 (PMID 39009234)

Aluminum lactate results in decreased expression of protein:
- Gsr (PMID 19405147)
- Mettl3 (PMID 39009234)

Aluminum lactate results in increased expression of mRNA:
- Tnf (PMID 14743440)

Interactions in context:
- [aluminum lactate co-treated with Melatonin] results in increased expression of CAT mRNA (PMID 19405147, 19680607)
- [aluminum lactate co-treated with Melatonin] results in increased expression of GSR mRNA (PMID 19405147, 19680607)
- aluminum lactate promotes the reaction [Melatonin results in decreased expression of GSR protein] (PMID 19405147)
- Melatonin promotes the reaction [aluminum lactate results in decreased expression of GSR protein] (PMID 19405147)
- [aluminum lactate co-treated with Melatonin] results in increased expression of SOD1 mRNA (PMID 19405147, 19680607)

Effects on cell and tissue processes:
- aluminum lactate results in increased apoptotic chromosome condensation, in CA1 Region, Hippocampal, Neurons (PMID 39009234)
- aluminum lactate results in increased apoptotic chromosome condensation, in CA3 Region, Hippocampal, Neurons (PMID 39009234)
- aluminum lactate results in decreased dendritic spine maintenance, in Hippocampus (PMID 39009234)
- aluminum lactate results in increased neuron apoptotic process, in Hippocampus, Neurons (PMID 39009234)
- aluminum lactate affects neuron development, in CA1 Region, Hippocampal (PMID 39009234)
- aluminum lactate affects neuron development, in CA3 Region, Hippocampal (PMID 39009234)
- aluminum lactate results in decreased RNA methylation, in Hippocampus (PMID 39009234)
- [aluminum lactate results in decreased RNA methylation] which results in decreased abundance of N-methyladenosine, in Hippocampus (PMID 39009234)
